EC 4.6.1.1: adenylate cyclase (BRENDA) (part 16 of 25)
Reaction: ATP = 3',5'-cyclic AMP + diphosphate

Localisation (continued):
- synapse; Mus musculus, Rattus norvegicus [Moulder 2008]
- synapse (Schaffer collateral-CA1 hippocampal synapses); Mus musculus [Bailey 2008]
- synapse (thalamocortical); Mus musculus [Iwasato 2008]
- vacuole (soluble isozyme); Solanum tuberosum [Lomovatskaya 2008]

Source tissue:
- AC isoforms 1, 3, 4, 6, and 9 in cumulus cells. AC1, AC4 and AC6 predominate; Bos taurus [Lastro 2006]
- AC1 and AC8 present at the apical pool of airway epithelial cells, specifically in ciliated cells, AC3 mainly present on the basolateral aspect; Homo sapiens [Nlend 2007]
- AC5 highly enriched in the striatum; Rattus norvegicus [Wang 2007]
- AC5 present and AC1 and AC8 absent in ventricular muscle, AC8 absent from cerebellum; Cavia porcellus [Mattick 2007]
- AtT20 cell and secretory granules, AC9 present; Mus musculus [Antoni 2006]
- C6 glioma cell primarly expresses AC6, cardiomycete, in cardiac fibroblast AC6 present, in striatal neurons AC5 and AC6 present; Rattus norvegicus [Beazely 2006]
- cortical neuron; Mus musculus [Watts 2007]
- diffuse expression of AC1 in the cortex; Mus musculus [Conti 2007]
- expression of ACA in NC4 cells; Dictyostelium discoideum [Alvarez-Curto 2007]
- flagellum; Strongylocentrotus purpuratus [Beltran 2007]
- juxtaglomerular cell; Mus musculus [Ortiz-Capisano 2007a]
- predominance if not the exclusive presence of AC-V isoform in juxtaglomerular cells, AC-VI isoform not detectable; Mus musculus [Ortiz-Capisano 2007b]
- primarily expresses AC3 mRNA in the inner medullary collecting duct, AC5 and AC6 also present; Mus musculus [Strait 2007]
- striatum; Mus musculus [Willoughby 2007, Kim 2006]
- tissue specific expression of cytosolic isozymes, overview; Rattus norvegicus [Farrell 2008b]
- ubiquitous expression of a short 50 kDa splice variant sAC; Mus musculus [Sadana 2009]
- ubiquitous expression of isozyme AC7; Mus musculus [Sadana 2009]
- ubiquitous expression of isozymes AC9 and AC4; Mus musculus [Sadana 2009]
- ubiquitous expression of isozymes AC9, AC7 and AC4, and of a short 50 kDa splice variant sAC; Mammalia [Sadana 2009]
- A10 cell (vascular smooth muscle cell line); Rattus norvegicus [Li 2008]
- adipocyte; Mesocricetus auratus [Dieudonne 1992]
- adrenal gland (isozyme AC5); Mus musculus [Sadana 2009]
- adrenal gland (isozyme AC6); Mus musculus [Sadana 2009]
- adrenal gland (isozyme AC8); Mus musculus [Sadana 2009]
- adrenal gland (isozymes AC8, AC6 and AC5); Mammalia [Sadana 2009]
- adrenal medulla (isozyme AC1); Mammalia, Mus musculus [Sadana 2009]
- adult (all 9 membrane-associated adenylate cyclases); Mus musculus [Willoughby 2007]
- amygdala; Rattus norvegicus [Tupal 2010]
- amygdala (low activity); Rattus norvegicus [Sanchez 2009]
- antennal lobe (glomeruli of the antennal lobes are specifically stained, whereas the core of the antennal lobes displays only weak labeling); Apis mellifera [Fuss 2010]
- anterior lobe (AC2); Rattus norvegicus [Antoni 2006]
- aorta; Rattus norvegicus [Li 2008]
- aortic smooth muscle; Rattus norvegicus [Gros 2006]
- astrocyte; Mus musculus [Bishop 2007]
- atrium (AC1 preferentially expressed in sino-atrial node cells, present as mRNA and as protein, AC5 present, AC8 absent); Cavia porcellus [Mattick 2007]
- B-lymphocyte (forskolin-insensitive AC isoforms in various B cell populations); Homo sapiens [Kloster 2008]
- bone; Rattus norvegicus, Homo sapiens [Rodan 1980, Ichikawa 2009]
- brain; Bos taurus, Cavia porcellus, Oryctolagus cuniculus, Homo sapiens, Mammalia, Mus musculus, Rattus norvegicus, Macaca fascicularis, Callithrix jacchus, Apis mellifera [Shattuck 1985, Deschodt-Lanckman 1977, Pfeuffer 1991, Hellevuo 1995, Wei 1996, Tang 1991, Premont 1996, Moos Jr. 1996, Enomoto 1995, Wang 1991, Wang 2007, Linder 2006, Beazely 2006, Ortiz-Capisano 2007a, Nawoschik 2007, Conti 2007, Lee 2009, Zachariou 2008, Slotkin 2008, Sakihama 2008, Shan 2008, Wang 2008, Vonk 2008, Dwivedi 2008, Piggott 2008]
- brain; further papers [Jolivel 2009, Fuss 2010, Balfanz 2012]
- brain (AC1, pre-synaptic localisation in mossy fibres); Macaca sp. [Antoni 2006]
- brain (AC9); Mus musculus [Antoni 2006]
- brain (all 9 membrane-associated adenylate cyclases); Mus musculus [Willoughby 2007]
- brain (all nine membrane-associated isoforms); Bos taurus [Lastro 2006]
- brain (cerebral cortex); Bos taurus [Yeager 1985]
- brain (cytosolic brain isozyme); Rattus norvegicus [Farrell 2008b]
- brain (dorsal striatum and nucleus accumbens show a high content of isozyme AC5); Mus musculus [Kim 2008]
- brain (highly expressed in somata of mushroom body neurones); Apis mellifera [Wachten 2006]
- brain (hippocampus, cerebellum and neocortex); Rattus norvegicus [Premont 1996]
- brain (isoforms AC7 and AC9); Mus musculus [Strait 2010]
- brain (isozyme AC1); Mus musculus [Sadana 2009]
- brain (isozyme AC1 is abundantly expressed within limbic regions of the central nervous system); Mus musculus [Krishnan 2008]
- brain (isozyme AC2); Mus musculus [Sadana 2009]
- brain (isozyme AC3); Mus musculus [Sadana 2009]
- brain (isozyme AC5 is abundantly expressed within limbic regions of the central nervous system); Mus musculus [Krishnan 2008]
- brain (isozyme AC6); Mus musculus [Sadana 2009]
- brain (isozyme AC8 is abundantly expressed within limbic regions of the central nervous system); Mus musculus [Krishnan 2008]
- brain (isozyme AC8, high expression level of isozyme AC8 in numerous brain regions, including the hippocampus, thalamus, habenula, cerebellar cortex and hypothalamic supraoptic and paraventricular nuclei); Mus musculus [Sadana 2009]
- brain (isozymes AC8, AC6, AC1, AC3, and AC2, high expression level of isozyme AC8 in numerous brain regions, including the hippocampus, thalamus, habenula, cerebellar cortex and hypothalamic supraoptic and paraventricular nuclei); Mammalia [Sadana 2009]
- brain (limbic system, induced and uninduced enzyme activity in different structures, overview); Homo sapiens, Rattus norvegicus [Wann 2009]
- brain (mictrotubule); Bos taurus [Wolff 1985]
- brain (post-mortem Brodmanns area 9 and cerebellum from the right hemisphere from normal controls and suicide subjects, demographic characteristics, overview); Homo sapiens [Donati 2008]
- brain (primary somatosensory, barrel, cortex); Mus musculus [Iwasato 2008]
- brain (specifically expressed in primary cilia); Mus musculus [Bishop 2007]
- brain (striatum); Rattus norvegicus [Plesneva 1998]
- brain cortex; Homo sapiens, Rattus norvegicus [Donati 2008, Bennun 2010, Nikolic 2013]
- brain cortex (prefrontal cortex); Rattus norvegicus [Mato 2010]
- brain stem; Rattus norvegicus [Slotkin 2008]
- C6 glioma cell; Rattus norvegicus [Willoughby 2007]
- CAD cell; Mus musculus [Beazely 2006]
- Calu-3 cell; Homo sapiens [Baudouin-Legros 2008]
- cardiac myocyte; Rattus norvegicus [Gao 2011]
- cell culture (of isolated ventricular myocytes); Rattus norvegicus [Gao 2008b]
- cerebellum; Rattus norvegicus, Homo sapiens [Willoughby 2007, Slotkin 2008, Donati 2008]
- cerebellum (highest AC1 expression, present in molecular layer, weak AC8 expression at postnatal day 7 and decreases further by postnatal day 14); Mus musculus [Conti 2007]
- cerebral cortex; Rattus norvegicus [Slotkin 2008]
- cerebral cortex (ACIII localizes to cilia in adults, throughout the cortex, including the subiculum, as well as the retrosplenial granular, visual, motor, and orbital cortices); Mus musculus [Bishop 2007]
- cerebrum; Apis mellifera [Fuss 2010]
- CHO cell; Cricetulus griseus [Beazely 2006, Ryzhov 2009]
- CHO cell (expresses all nine adenylate cyclase isoforms); Cricetulus griseus [Kolachala 2006]
- choroid plexus; Mus musculus [Bishop 2007]
- corpus striatum; Rattus norvegicus [Sanchez 2009, Bennun 2010]
- corpus striatum (isozyme AC5); Mammalia [Sadana 2009]
- culture supernatant; Bordetella pertussis [Masure 1989, Ladant 1986, Kessin 1986, Shattuck 1985, Masure 1987, Masure 1988, Wolff 1980]
- embryo; Rattus norvegicus [Wang 2007]
- embryo (E15 Sprague-Dawley rat embryos); Rattus norvegicus [Moore 2008]
- embryo (all 9 membrane-associated adenylate cyclases); Mus musculus [Willoughby 2007]
- epithelium (epithelial cells, both intercalated cells and principal cells); Rattus norvegicus [Hallows 2009]
- erythrocyte; Meleagris gallopavo, Homo sapiens [Venter 1974, Khan 1990, Wadman 1991]
- erythrocyte (infected with Plasmodium falciparum); Homo sapiens [Read 1991]
- erythroleukemia cell; Homo sapiens [Willoughby 2007]
- fat body (pupal); Bombyx mori [Morishima 1978]
- fibroblast; Homo sapiens [Rhim 2008]
- fibroblast (embryo); Gallus gallus [Gidwitz 1980]
- fibroblast (neonatal cardiac, isozyme AC2 is localized to the same structures in adult mice); Mus musculus [Baragli 2008]
- fibroblast (neonatal cardiac, isozyme AC5 is localized to the same structures in adult mice); Mus musculus [Baragli 2008]
- fibroblast (normal and Rous sarcoma transformed); Gallus gallus [Gidwitz 1980]
- forebrain; Mus musculus [Zhang 2008]
- forebrain (AC1); Mus musculus [Willoughby 2007]
- forebrain (ACIII localizes to cilia in adults, throughout nuclei of the deep forebrain, including the nucleus accumbens, caudate/putamen, thalamus, and hypothalamus); Mus musculus [Bishop 2007]
- forebrain (synaptosome fractions from the adult brain show robust expression of AC1 in the postsynaptic density and extrasynaptic regions, while expression of AC8 is observed in the presynaptic active zone and extrasynaptic fractions); Mus musculus [Conti 2007]
- fruit body; Sordaria macrospora [Kamerewerd 2008]
- gall bladder epithelium (AC5 and AC7); Homo sapiens [Beazely 2006]
- GH4-C1 cell (AC4 and AC6); Rattus norvegicus [Beazely 2006]
- gill; Mytilus galloprovincialis, Ruditapes philippinarum [Fabbri 2006, Valbonesi 2004]
- glioma cell; Homo sapiens [Clark 2008]
- granule cell; Rattus norvegicus [Willoughby 2007]
- granule cell (AC9); Homo sapiens [Antoni 2006]
- granulosa cell (AC isoforms 3, 4, 6, 8, and 9); Bos taurus [Lastro 2006]
- heart; Oryctolagus cuniculus, Cavia porcellus, Mus musculus, Mammalia, Canis lupus familiaris, Rattus norvegicus, Sus scrofa, Homo sapiens [Pfeuffer 1991, Drummond 1974, Watson 1994, Wei 1996, Colvin 1991, Beazely 2006, Ortiz-Capisano 2007a, Mattick 2007, Thangavel 2009, Vatner 2009, Gao 2008a, Gao 2008b, Piggott 2008, Sugano 2011]
- heart (cardiac isozyme AC5); Mus musculus [Okumura 2008]
- heart (expression of isozyme adenylyl cyclase VI, ACVI, at the left ventricular); Mus musculus [Lai 2008]
- heart (high activity in sinoatrial nodal cells, and less in ventricular myocytes); Oryctolagus cuniculus [Younes 2008]
- heart (isoforms AC3, AC5, and AC7 are detected in heart, AC5 is an important adenylyl cyclase isoform in heart); Mus musculus [Goettle 2009]
- heart (isozyme AC2); Mus musculus [Sadana 2009]
- heart (isozyme AC2 is localized to the same structures in adult mice); Mus musculus [Baragli 2008]
- heart (isozyme AC3); Mus musculus [Sadana 2009]
- heart (isozyme AC5); Mus musculus [Sadana 2009]
- heart (isozyme AC5 is localized to the same structures in adult mice); Mus musculus [Baragli 2008]
- heart (isozyme AC6); Mus musculus [Sadana 2009]
- heart (isozyme ACVI); Mus musculus [Gao 2008a]
- heart (isozymes AC6, AC5, AC2 and AC3); Mammalia [Sadana 2009]
- HEK-293 cell; Homo sapiens [Jaleel 2004, Willoughby 2006, Jiang 2008, Ryzhov 2009, Oener 2010, Macdougall 2009, Taylor 2010]
- HEK-293 cell (AC2, AC9); Homo sapiens [Antoni 2006]
- HEK-293 cell (AC8); Homo sapiens [Willoughby 2007]
- HEK-293 cell (HEK-hD1, HEK-293 cells transiently transfected with human D1 dopamine receptor); Homo sapiens [Brown 2009]
- HEL cell (erythroleukemia cell line, high expression of isozyme AC7); Homo sapiens [Jiang 2008]
- HeLa cell (AC1); Homo sapiens [Willoughby 2007]
- hippocampus; Mus musculus, Rattus norvegicus [Krishnan 2008, Shan 2008, Zhang 2008, Moulder 2008, Bailey 2008, Sanchez 2009]
- hippocampus (AC1 and AC8 highly expressed); Mus musculus [Watts 2007]
- hippocampus (AC8); Cavia porcellus [Mattick 2007]
- hippocampus (AC8 highly expressed); Rattus norvegicus [Watts 2007]
- hippocampus (AC9); Rattus norvegicus [Antoni 2006]

References:
[Masure 1989] Masure, H.R.; Storm, D.R. Characterization of the bacterial cell associated calmodulin-sensitive adenylate cyclase from Bordetella pertussis (1989), Biochemistry, 28, 438-442.
[Ladant 1986] Ladant, D.; Brezin, C.; Alonso, J.M.; Crenon, I.; Guiso, N. Bordetella pertussis adenylate cyclase. Purification, characterization, and radioimmunoassay (1986), J. Biol. Chem., 261, 16264-16269.
[Kessin 1986] Kessin, R.H.; Franke, J. Secreted adenylate cyclase of Bordetella pertussis: calmodulin requirements and partial purification of two forms (1986), J. Bacteriol., 166, 290-296.
[Shattuck 1985] Shattuck, R.L.; Oldenburg, D.J.; Storm, D.R. Purification and characterization of a calmodulin-sensitive adenylate cyclase from Bordetella pertussis (1985), Biochemistry, 24, 6356-6362.
[Yeager 1985] Yeager, R.E.; Heideman, W.; Rosenberg, G.B.; Storm, D.R. Purification of the calmodulin-sensitive adenylate cyclase from bovine cerebral cortex (1985), Biochemistry, 24, 3776-3783.
[Wolff 1985] Wolff, J.; Cook, G.H. Microtubule-associated adenylate cyclase (1985), Biochim. Biophys. Acta, 844, 34-41.
[Read 1991] Read, L.K.; Mikkelsen, R.B. Plasmodium falciparum-infected erythrocytes contain an adenylate cyclase with properties which differ from those of the host enzyme (1991), Mol. Biochem. Parasitol., 45, 109-120.
[Rodan 1980] Rodan, S.B.; Egan, J.J.; Golub, E.E.; Rodan, G.A. Comparison of bone and osteosarcoma adenylate cyclase. Partial purification of membranes and kinetic properties of enzyme (1980), Biochem. J., 185, 617-627.
[Gidwitz 1980] Gidwitz, S.; Toscano, W.A.; Toscano, D.G.; Weber, M.J.; Storm, D.R. A comparison between adenylate cyclase solubilized from normal and Rous sarcoma virus-transformed chicken embryo fibroblasts (1980), Biochim. Biophys. Acta, 627, 1-16.
[Morishima 1978] Morishima, I. Adenylate cyclase in silkworm. Properties of the enzyme in pupal fat body (1978), J. Biochem., 84, 1495-1500.
[Deschodt-Lanckman 1977] Deschodt-Lanckman, M.; Robberecht, P.; Christophe, J. Characterization of VIP-sensitive adenylate cyclase in guinea pig brain (1977), FEBS Lett., 83, 76-80.
[Pfeuffer 1991] Pfeuffer, E.; Mollner, S.; Pfeuffer, T. Purification of adenylyl cyclase from heart and brain (1991), Methods Enzymol., 195, 83-91.
[Venter 1974] Venter, C.; Kaplan, N.O. A partial purification of the beta-adrenergic receptor adenylate cyclase complex by affinity chromatography to glass bead-immobilized isoproterenol (1974), Methods Enzymol., 38C, 187-191.
[Drummond 1974] Drummond, G.I.; Severson, D.L. Preparation and characterization of adenylate cyclase from heart and skeletal muscle (1974), Methods Enzymol., 38C, 143-149.
[Hellevuo 1995] Hellevuo, K.; Yoshimura, M.; Mons, N.; Hoffman, P.L.; Cooper, D.M.F.; Tabakoff, B. The characterization of a novel human adenylyl cyclase which is present in brain and other tissues (1995), J. Biol. Chem., 270, 11581-11589.
[Watson 1994] Watson, P.A.; Krupinski, J.; Kempinski, A.M.; Frankenfeld, C.D. Molecular cloning and characterization of the type VII isoform of mammalian adenylyl cyclase expressed widely in mouse tissues and in S49 mouse lymphoma cells (1994), J. Biol. Chem., 269, 28893-28898.
[Wei 1996] Wei, J.; Wayman, G.; Storm, D.R. Phosphorylation and inhibition of type III adenylyl cyclase by calmodulin-dependent protein kinase II in vivo (1996), J. Biol. Chem., 271, 24231-24235.
[Tang 1991] Tang, W.J.; Krupinski, J.; Gilman, A.G. Expression and characterization of calmodulin-activated (type I) adenylylcyclase (1991), J. Biol. Chem., 266, 8595-8603.
[Dieudonne 1992] Dieudonne, M.N.; Pequery, R.; Giudicelli, Y. Characteristics of the alpha 2/beta-adrenoceptor-coupled adenylate cyclase system and their relationship with adrenergic responsiveness in hamster fat cells from different anatomical sites (1992), Eur. J. Biochem., 205, 867-873.
[Premont 1996] Premont, R.T.; Matsuoka, I.; Mattei, M.G.; Pouille, Y.; Defer, N.; Hanoune, J. Identification and characterization of a widely expressed form of adenylyl cyclase (1996), J. Biol. Chem., 271, 13900-13907.
[Plesneva 1998] Plesneva, S.A.; Nalivaeva, N.N.; Zhuravin, I.A. Adenylate cyclase system of the rat striatum: regulatory properties and the effects of gangliosides (1998), Neurosci. Behav. Physiol., 28, 392-396.
[Masure 1987] Masure, H.R.; Shattuck, R.L.; Storm, D.R. Mechanisms of bacterial pathogenicity that involve production of calmodulin-sensitive adenylate cyclases (1987), Microbiol. Rev., 51, 60-65.
[Masure 1988] Masure, H.R.; Oldenburg, D.J.; Donovan, M.G.; Shattuck, R.L.; Storm, D.R. The interaction of Ca2+ with the calmodulin-sensitive adenylate cyclase from Bordetella pertussis (1988), J. Biol. Chem., 263, 6933-6940.
[Wolff 1980] Wolff, J.; Cook, G.H.; Goldhammer, A.R.; Berkkowitz, S.A. Calmodulin activates prokaryotic adenylate cyclase (1980), Proc. Natl. Acad. Sci. USA, 77, 3841-3844.
[Moos Jr. 1996] Moos Jr., M.; Morris, D.I.; Robbins, J.; Appel, L.; Seamon, K.B. Purification of bovine brain adenylyl cyclase with a novel derivative of forskolin: evidence for a high specific activity form of the enzyme (1996), Prep. Biochem. Biotechnol., 26, 155-167.
[Enomoto 1995] Enomoto, L.; Takano, M.; Ariyoshi, S.; Asakawa, T. Mechanism and properties of inhibition of purified rat brain adenylate cyclase by G protein beta gamma-subunits (1995), Jpn. J. Pharmacol., 69, 239-250.
[Colvin 1991] Colvin, R.A.; Oibo, J.A.; Allen, R.A. Calcium inhibition of cardiac adenylyl cyclase. Evidence for two distinct sites of inhibition (1991), Cell Calcium, 12, 19-27.
[Khan 1990] Khan, N.A.; Quemener, V.; Moulinoux, J.P. Inhibition of adenylate cyclase activity by polyamines in human erythrocyte plasma membranes (1990), Life Sci., 46, 43-47.
[Wadman 1991] Wadman, I.A.; Farndale, R.W.; Martin, B.R. Evidence for regulation of human platelet adenylate cyclase by phosphorylation. Inhibition by ATP and guanosine 5 -[beta-thio]diphosphate occur by distinct mechanisms (1991), Biochem. J., 276, 621-630.
[Wang 1991] Wang, P.; Storm, D.R. Purification and characterization of calmodulin-sensitive adenylyl cyclase from bovine brain (1991), Methods Enzymol., 195, 65-82.
[Fabbri 2006] Fabbri, E.; Capuzzo, A. Adenylyl cyclase activity and its modulation in the gills of Mytilus galloprovincialis exposed to Cr6+ and Cu2+ (2006), Aquat. Toxicol., 76, 59-68.
[Jaleel 2004] Jaleel, M.; Shenoy, A.R.; Visweswariah, S.S. Tyrphostins Are Inhibitors of Guanylyl and Adenylyl Cyclases (2004), Biochemistry, 43, 8247-8255.
[Valbonesi 2004] Valbonesi, P.; Caselli, F.; Capuzzo, A.; Fabbri, E. Modulation of adenyl cyclase activity in the gills of Tapes philippinarum (2004), J. Exp. Zool. A, 301, 952-960.
[Beltran 2007] Beltran, C.; Vacquier, V.D.; Moy, G.; Chen, Y.; Buck, J.; Levin, L.R.; Darszon, A. Particulate and soluble adenylyl cyclases participate in the sperm acrosome reaction (2007), Biochem. Biophys. Res. Commun., 358, 1128-1135.
[Alvarez-Curto 2007] Alvarez-Curto, E.; Weening, K.E.; Schaap, P. Pharmacological profiling of the Dictyostelium adenylate cyclases ACA, ACB and ACG (2007), Biochem. J., 401, 309-316.
[Wang 2007] Wang, S.C.; Lai, H.L.; Chiu, Y.T.; Ou, R.; Huang, C.L.; Chern, Y. Regulation of type V adenylate cyclase by Ric8a, a guanine nucleotide exchange factor (2007), Biochem. J., 406, 383-388.
[Kolachala 2006] Kolachala, V.L.; Obertone, T.S.; Wang, L.; Merlin, D.; Sitaraman, S.V. Adenosine 2b receptor (A2bR) signals through adenylate cyclase (AC) 6 isoform in the intestinal epithelial cells (2006), Biochim. Biophys. Acta, 1760, 1102-1108.
[Strait 2007] Strait, K.A.; Stricklett, P.K.; Kohan, D.E. Altered collecting duct adenylyl cyclase content in collecting duct endothelin-1 knockout mice (2007), BMC Nephrol., 8, 8.
[Baudouin-Legros 2008] Baudouin-Legros, M.; Hamdaoui, N.; Borot, F.; Fritsch, J.; Ollero, M.; Planelles, G.; Edelman, A. Control of Basal CFTR Gene Expression by Bicarbonate-Sensitive Adenylyl Cyclase in Human Pulmonary Cells (2008), Cell. Physiol. Biochem., 21, 75-86.
[Linder 2006] Linder, J.U. Class III adenylyl cyclases: molecular mechanisms of catalysis and regulation (2006), Cell. Mol. Life Sci., 63, 1736-1751.
[Gros 2006] Gros, R.; Ding, Q.; Chorazyczewski, J.; Pickering, J.G.; Limbird, L.E.; Feldman, R.D. Adenylyl cyclase isoform-selective regulation of vascular smooth muscle proliferation and cytoskeletal reorganization (2006), Circ. Res., 99, 845-852.
[Beazely 2006] Beazely, M.A.; Watts, V.J. Regulatory properties of adenylate cyclases type 5 and 6: A progress report (2006), Eur. J. Pharmacol., 535, 1-12.
[Nlend 2007] Nlend, M.C.; Schmid, A.; Sutto, Z.; Ransford, G.A.; Conner, G.E.; Fregien, N.; Salathe, M. Calcium-mediated, purinergic stimulation and polarized localization of calcium-sensitive adenylyl cyclase isoforms in human airway epithelia (2007), FEBS Lett., 581, 3241-3246.
[Ortiz-Capisano 2007a] Ortiz-Capisano, M.C.; Ortiz, P.A.; Harding, P.; Garvin, J.L.; Beierwaltes, W.H. Decreased intracellular calcium stimulates renin release via calcium-inhibitable adenylyl cyclase (2007), Hypertension, 49, 162-169.
[Ortiz-Capisano 2007b] Ortiz-Capisano, M.C.; Ortiz, P.A.; Harding, P.; Garvin, J.L.; Beierwaltes, W.H. Adenylyl cyclase isoform v mediates renin release from juxtaglomerular cells (2007), Hypertension, 49, 618-624.
[Willoughby 2006] Willoughby, D.; Cooper, D.M. Ca2+ stimulation of adenylyl cyclase generates dynamic oscillations in cyclic AMP (2006), J. Cell Sci., 119, 828-836.
[Bishop 2007] Bishop, G.A.; Berbari, N.F.; Lewis, J.; Mykytyn, K. Type III adenylyl cyclase localizes to primary cilia throughout the adult mouse brain (2007), J. Comp. Neurol., 505, 562-571.
[Wachten 2006] Wachten, S.; Schlenstedt, J.; Gauss, R.; Baumann, A. Molecular identification and functional characterization of an adenylyl cyclase from the honeybee (2006), J. Neurochem., 96, 1580-1590.
[Nawoschik 2007] Nawoschik, S.P.; Olsen, M.; Smith, D.L.; Khawaja, X. Stable expression of adenylyl cyclase 2 leads to the functional rescue of human 5-HT6 receptor in a CHODUKX cell line (2007), J. Pharmacol. Toxicol. Methods, 55, 323-331.
[Mattick 2007] Mattick, P.; Parrington, J.; Odia, E.; Simpson, A.; Collins, T.; Terrar, D. Ca2+-stimulated adenylyl cyclase isoform AC1 is preferentially expressed in guinea-pig sino-atrial node cells and modulates the I(f) pacemaker current (2007), J. Physiol., 582, 1195-1203.
[Watts 2007] Watts, V.J. Adenylyl cyclase isoforms as novel therapeutic targets: an exciting example of excitotoxicity neuroprotection (2007), Mol. Interv., 7, 70-73.
[Lastro 2006] Lastro, M.; Collins, S.; Currie, W.B. Adenylyl cyclases in oocyte maturation: a characterization of AC isoforms in bovine cumulus cells (2006), Mol. Reprod. Dev., 73, 1202-1210.
[Antoni 2006] Antoni, F.A.; Wiegand, U.K.; Black, J.; Simpson, J. Cellular localisation of adenylyl cyclase: a post-genome perspective (2006), Neurochem. Res., 31, 287-295.
[Conti 2007] Conti, A.C.; Maas, J.W.; Muglia, L.M.; Dave, B.A.; Vogt, S.K.; Tran, T.T.; Rayhel, E.J.; Muglia, L.J. Distinct regional and subcellular localization of adenylyl cyclases type 1 and 8 in mouse brain (2007), Neuroscience, 146, 713-729.
[Willoughby 2007] Willoughby, D.; Cooper, D.M. Organization and Ca2+ regulation of adenylyl cyclases in cAMP microdomains (2007), Physiol. Rev., 87, 965-1010.
[Kim 2006] Kim, K.S.; Lee, K.W.; Lee, K.W.; Im, J.Y.; Yoo, J.Y.; Kim, S.W.; Lee, J.K.; Nestler, E.J.; Han, P.L. Adenylyl cyclase type 5 (AC5) is an essential mediator of morphine action (2006), Proc. Natl. Acad. Sci. USA, 103, 3908-3913.
[Li 2008] Li, Y.; Descorbeth, M.; Anand-Srivastava, M.B. Role of oxidative stress in high glucose-induced decreased expression of Gialpha proteins and adenylyl cyclase signaling in vascular smooth muscle cells (2008), Am. J. Physiol. Heart Circ. Physiol., 294, H2845-H2854.
[Lee 2009] Lee, C.B.; Koh, H.C. Modification of the cardiovascular response of posterior hypothalamic adenosine A(2A) receptor stimulation by adenylate cyclase and KATP channel blockade in anesthetized rats (2009), Auton. Neurosci., 146, 70-75.
[Zachariou 2008] Zachariou, V.; Liu, R.; LaPlant, Q.; Xiao, G.; Renthal, W.; Chan, G.C.; Storm, D.R.; Aghajanian, G.; Nestler, E.J. Distinct roles of adenylyl cyclases 1 and 8 in opiate dependence: behavioral, electrophysiological, and molecular studies (2008), Biol. Psychiatry, 63, 1013-1021.
[Krishnan 2008] Krishnan, V.; Graham, A.; Mazei-Robison, M.S.; Lagace, D.C.; Kim, K.S.; Birnbaum, S.; Eisch, A.J.; Han, P.L.; Storm, D.R.; Zachariou, V.; Nestler, E.J. Calcium-sensitive adenylyl cyclases in depression and anxiety: behavioral and biochemical consequences of isoform targeting (2008), Biol. Psychiatry, 64, 336-343.
[Slotkin 2008] Slotkin, T.A.; Ryde, I.T.; Mackillop, E.A.; Bodwell, B.E.; Seidler, F.J. Adolescent nicotine administration changes the responses to nicotine given subsequently in adulthood: adenylyl cyclase cell signaling in brain regions during nicotine administration and withdrawal, and lasting effects (2008), Brain Res. Bull., 76, 522-530.
[Wann 2009] Wann, B.P.; DAnjou, B.; Bah, T.M.; Webster, H.H.; Godbout, R.; Rousseau, G. Effect of olfactory bulbectomy on adenylyl cyclase activity in the limbic system (2009), Brain Res. Bull., 79, 32-36.
[Ichikawa 2009] Ichikawa, S.; Koller, D.L.; Curry, L.R.; Lai, D.; Xuei, X.; Edenberg, H.J.; Hui, S.L.; Peacock, M.; Foroud, T.; Econs, M.J. Association of adenylate cyclase 10 (ADCY10) polymorphisms and bone mineral density in healthy adults (2009), Calcif. Tissue Int., 84, 97-102.
[Kloster 2008] Kloster, M.M.; Hafte, T.T.; Moltzau, L.R.; Naderi, E.H.; Dahle, M.K.; Skalhegg, B.S.; Gaudernack, G.; Levy, F.O.; Naderi, S.; Blomhoff, H.K. EBV infection renders B cells resistant to growth inhibition via adenylyl cyclase (2008), Cell. Signal., 20, 1169-1178.
[Baragli 2008] Baragli, A.; Grieco, M.L.; Trieu, P.; Villeneuve, L.R.; Hebert, T.E. Heterodimers of adenylyl cyclases 2 and 5 show enhanced functional responses in the presence of Galpha s (2008), Cell. Signal., 20, 480-492.
[Thangavel 2009] Thangavel, M.; Liu, X.; Sun, S.Q.; Kaminsky, J.; Ostrom, R.S. The C1 and C2 domains target human type 6 adenylyl cyclase to lipid rafts and caveolae (2009), Cell. Signal., 21, 301-308.
[Vatner 2009] Vatner, S.F.; Yan, L.; Ishikawa, Y.; Vatner, D.E.; Sadoshima, J. Adenylyl cyclase type 5 disruption prolongs longevity and protects the heart against stress (2009), Circ. J., 73, 195-200.
[Kamerewerd 2008] Kamerewerd, J.; Jansson, M.; Nowrousian, M.; Poeggeler, S.; Kueck, U. Three alpha-subunits of heterotrimeric G proteins and an adenylyl cyclase have distinct roles in fruiting body development in the homothallic fungus Sordaria macrospora (2008), Genetics, 180, 191-206.
[Lai 2008] Lai, N.C.; Tang, T.; Gao, M.H.; Saito, M.; Takahashi, T.; Roth, D.M.; Hammond, H.K. Activation of cardiac adenylyl cyclase expression increases function of the failing ischemic heart in mice (2008), J. Am. Coll. Cardiol., 51, 1490-1497.
[Okumura 2008] Okumura, S.; Tsunematsu, T.; Bai, Y.; Jiao, Q.; Ono, S.; Suzuki, S.; Kurotani, R.; Sato, M.; Minamisawa, S.; Umemura, S.; Ishikawa, Y. Type 5 adenylyl cyclase plays a major role in stabilizing heart rate in response to microgravity induced by parabolic flight (2008), J. Appl. Physiol., 105, 173-179.
[Younes 2008] Younes, A.; Lyashkov, A.E.; Graham, D.; Sheydina, A.; Volkova, M.V.; Mitsak, M.; Vinogradova, T.M.; Lukyanenko, Y.O.; Li, Y.; Ruknudin, A.M.; Boheler, K.R.; van Eyk, J.; Lakatta, E.G. Ca2+-stimulated basal adenylyl cyclase activity localization in membrane lipid microdomains of cardiac sinoatrial nodal pacemaker cells (2008), J. Biol. Chem., 283, 14461-14468.
[Jiang 2008] Jiang, L.I.; Collins, J.; Davis, R.; Fraser, I.D.; Sternweis, P.C. Regulation of cAMP responses by the G12/13 pathway converges on adenylyl cyclase VII (2008), J. Biol. Chem., 283, 23429-23439.
[Gao 2008a] Gao, M.H.; Tang, T.; Guo, T.; Miyanohara, A.; Yajima, T.; Pestonjamasp, K.; Feramisco, J.R.; Hammond, H.K. Adenylyl cyclase type VI increases Akt activity and phospholamban phosphorylation in cardiac myocytes (2008), J. Biol. Chem., 283, 33527-33535.
[Hallows 2009] Hallows, K.R.; Wang, H.; Edinger, R.S.; Butterworth, M.B.; Oyster, N.M.; Li, H.; Buck, J.; Levin, L.R.; Johnson, J.P.; Pastor-Soler, N.M. Regulation of epithelial Na+ transport by soluble adenylyl cyclase in kidney collecting duct cells (2009), J. Biol. Chem., 284, 5774-5783.
[Sakihama 2008] Sakihama, T.; Masuda, K.; Sato, T.; Doi, T.; Kodama, T.; Hamakubo, T. Functional reconstitution of G-protein-coupled receptor-mediated adenylyl cyclase activation by a baculoviral co-display system (2008), J. Biotechnol., 135, 28-33.
[Kim 2008] Kim, K.S.; Lee, K.W.; Baek, I.S.; Lim, C.M.; Krishnan, V.; Lee, J.K.; Nestler, E.J.; Han, P.L. Adenylyl cyclase-5 activity in the nucleus accumbens regulates anxiety-related behavior (2008), J. Neurochem., 107, 105-115.
[Shan 2008] Shan, Q.; Chan, G.C.; Storm, D.R. Type 1 adenylyl cyclase is essential for maintenance of remote contextual fear memory (2008), J. Neurosci., 28, 12864-12867.
[Donati 2008] Donati, R.J.; Dwivedi, Y.; Roberts, R.C.; Conley, R.R.; Pandey, G.N.; Rasenick, M.M. Postmortem brain tissue of depressed suicides reveals increased Gs alpha localization in lipid raft domains where it is less likely to activate adenylyl cyclase (2008), J. Neurosci., 28, 3042-3050.
[Moore 2008] Moore, S.W.; Lai Wing Sun, K.; Xie, F.; Barker, P.A.; Conti, M.; Kennedy, T.E. Soluble adenylyl cyclase is not required for axon guidance to netrin-1 (2008), J. Neurosci., 28, 3920-3924.
[Wang 2008] Wang, H.; Wu, L.J.; Zhang, F.; Zhuo, M. Roles of calcium-stimulated adenylyl cyclase and calmodulin-dependent protein kinase IV in the regulation of FMRP by group I metabotropic glutamate receptors (2008), J. Neurosci., 28, 4385-4397.
[Zhang 2008] Zhang, M.; Moon, C.; Chan, G.C.; Yang, L.; Zheng, F.; Conti, A.C.; Muglia, L.; Muglia, L.J.; Storm, D.R.; Wang, H. Ca-stimulated type 8 adenylyl cyclase is required for rapid acquisition of novel spatial information and for working/episodic-like memory (2008), J. Neurosci., 28, 4736-4744.
[Moulder 2008] Moulder, K.L.; Jiang, X.; Chang, C.; Taylor, A.A.; Benz, A.M.; Conti, A.C.; Muglia, L.J.; Mennerick, S. A specific role for Ca2+-dependent adenylyl cyclases in recovery from adaptive presynaptic silencing (2008), J. Neurosci., 28, 5159-5168.
[Iwasato 2008] Iwasato, T.; Inan, M.; Kanki, H.; Erzurumlu, R.S.; Itohara, S.; Crair, M.C. Cortical adenylyl cyclase 1 is required for thalamocortical synapse maturation and aspects of layer IV barrel development (2008), J. Neurosci., 28, 5931-5943.
[Brown 2009] Brown, J.T.; Kant, A.; Mailman, R.B. Rapid, semi-automated, and inexpensive radioimmunoassay of cAMP: Application in GPCR-mediated adenylate cyclase assays (2009), J. Neurosci. Methods, 177, 261-266.
[Vonk 2008] Vonk, A.; Reinart, R.; Rinken, A. Modulation of adenylyl cyclase activity in rat striatal homogenate by dopaminergic receptors (2008), J. Pharmacol. Sci., 108, 63-70.
[Gao 2008b] Gao, J.; Zhang, L.; Wang, Y.; Lu, B.; Cui, H.; Fu, W.; Wang, H.; Yu, Y.; Yu, X. Antiarrhythmic effect of acupuncture pretreatment in rats subjected to simulative global ischemia and reperfusion - involvement of adenylate cyclase, protein kinase a, and L-type ca(2+) channel (2008), J. Physiol. Sci., 58, 389-396.
[Lomovatskaya 2008] Lomovatskaya, L.A.; Romanenko, A.S.; Filinova, N.V. Plant adenylate cyclases (2008), J. Recept. Signal Transduct. Res., 28, 531-542.
[Bailey 2008] Bailey, C.P.; Nicholls, R.E.; Zhang, X.L.; Zhou, Z.Y.; Mueller, W.; Kandel, E.R.; Stanton, P.K. Galpha(i2) inhibition of adenylate cyclase regulates presynaptic activity and unmasks cGMP-dependent long-term depression at Schaffer collateral-CA1 hippocampal synapses (2008), Learn. Mem., 15, 261-270.
[Clark 2008] Clark, M.J.; Linderman, J.J.; Traynor, J.R. Endogenous regulators of G protein signaling differentially modulate full and partial mu-opioid agonists at adenylyl cyclase as predicted by a collision coupling model (2008), Mol. Pharmacol., 73, 1538-1548.
[Sanchez 2009] Sanchez, G.; Colettis, N.; Vazquez, P.; Cervenansky, C.; Aguirre, A.; Quillfeldt, J.A.; Jerusalinsky, D.; Kornisiuk, E. Muscarinic inhibition of hippocampal and striatal adenylyl cyclase is mainly due to the M(4) receptor (2009), Neurochem. Res., 34, 1363-1371.
[Dwivedi 2008] Dwivedi, Y.; Pandey, G.N. Adenylyl cyclase-cyclicAMP signaling in mood disorders: Role of the crucial phosphorylating enzyme protein kinase A (2008), Neuropsychiatr. Disease Treat., 4, 161-176.
[Sadana 2009] Sadana, R.; Dessauer, C.W. Physiological roles for G protein-regulated adenylyl cyclase isoforms: insights from knockout and overexpression studies (2009), Neurosignals, 17, 5-22.
[Farrell 2008b] Farrell, J.; Ramos, L.; Tresguerres, M.; Kamenetsky, M.; Levin, L.R.; Buck, J. Somatic soluble adenylyl cyclase isoforms are unaffected in Sacy tm1Lex/Sacy tm1Lex knockout mice (2008), PLoS ONE, 3, e3251.
[Piggott 2008] Piggott, L.A.; Bauman, A.L.; Scott, J.D.; Dessauer, C.W. The A-kinase anchoring protein Yotiao binds and regulates adenylyl cyclase in brain (2008), Proc. Natl. Acad. Sci. USA, 105, 13835-13840.
[Ryzhov 2009] Ryzhov, S.; Zaynagetdinov, R.; Goldstein, A.E.; Matafonov, A.; Biaggioni, I.; Feoktistov, I. Differential role of the carboxy-terminus of the A(2B) adenosine receptor in stimulation of adenylate cyclase, phospholipase Cbeta, and interleukin-8 (2009), Purinergic Signal., 5, 289-298.
[Rhim 2008] Rhim, J.H.; Jang, I.S.; Song, K.Y.; Ha, M.K.; Cho, S.C.; Yeo, E.J.; Park, S.C. Lysophosphatidic acid and adenylyl cyclase inhibitor increase proliferation of senescent human diploid fibroblasts by inhibiting adenosine monophosphate-activated protein kinase (2008), Rejuvenation Res., 11, 781-792.
[Strait 2010] Strait, K.A.; Stricklett, P.K.; Chapman, M.; Kohan, D.E. Characterization of vasopressin-responsive collecting duct adenylyl cyclases in the mouse (2010), Am. J. Physiol. Renal Physiol., 298, F859-F867.
[Bennun 2010] Bennun, A. Characterization of the norepinephrine-activation of adenylate cyclase suggests a role in memory affirmation pathways Overexposure to epinephrine inactivates adenylate cyclase, a causal pathway for stress-pathologies (2010), BioSystems, 100, 87-93.
[Oener 2010] Oener, S.S.; Kaya, A.I.; Onaran, H.O.; Oezcan, G.; Ugur, O. beta2-Adrenoceptor, Gs and adenylate cyclase coupling in purified detergent-resistant, low density membrane fractions (2010), Eur. J. Pharmacol., 630, 42-52.
[Macdougall 2009] Macdougall, D.A.; Wachten, S.; Ciruela, A.; Sinz, A.; Cooper, D.M. Separate elements within a single IQ-like motif in adenylyl cyclase type 8 impart Ca2+/calmodulin binding and autoinhibition (2009), J. Biol. Chem., 284, 15573-15588.
[Goettle 2009] Goettle, M.; Geduhn, J.; Koenig, B.; Gille, A.; Hoecherl, K.; Seifert, R. Characterization of mouse heart adenylyl cyclase (2009), J. Pharmacol. Exp. Ther., 329, 1156-1165.
[Mato 2010] Mato, S.; Vidal, R.; Castro, E.; Diaz, A.; Pazos, A.; Valdizan, E.M. Long-term fluoxetine treatment modulates cannabinoid type 1 receptor-mediated inhibition of adenylyl cyclase in the rat prefrontal cortex through 5-hydroxytryptamine 1A receptor-dependent mechanisms (2010), Mol. Pharmacol., 77, 424-434.
[Tupal 2010] Tupal, S.; Faingold, C. Inhibition of adenylyl cyclase in amygdala blocks the effect of audiogenic seizure kindling in genetically epilepsy-prone rats (2010), Neuropharmacology, 59, 107-111.
[Jolivel 2009] Jolivel, V.; Basille, M.; Aubert, N.; de Jouffrey, S.; Ancian, P.; Le Bigot, J.F.; Noack, P.; Massonneau, M.; Fournier, A.; Vaudry, H.; Gonzalez, B.J.; Vaudry, D. Distribution and functional characterization of pituitary adenylate cyclase-activating polypeptide receptors in the brain of non-human primates (2009), Neuroscience, 160, 434-451.
[Taylor 2010] Taylor, M.; Grundt, P.; Griffin, S.A.; Newman, A.H.; Luedtke, R.R. Dopamine D3 receptor selective ligands with varying intrinsic efficacies at adenylyl cyclase inhibition and mitogenic signaling pathways (2010), Synapse, 64, 251-266.
[Sugano 2011] Sugano, Y.; Lai, N.C.; Gao, M.H.; Firth, A.L.; Yuan, J.X.; Lew, W.Y.; Hammond, H.K. Activated expression of cardiac adenylyl cyclase 6 reduces dilation and dysfunction of the pressure-overloaded heart (2011), Biochem. Biophys. Res. Commun., 405, 349-355.
[Fuss 2010] Fuss, N.; Mujagic, S.; Erber, J.; Wachten, S.; Baumann, A. Biochemical properties of heterologously expressed and native adenylyl cyclases from the honeybee brain (Apis mellifera L.) (2010), Insect Biochem. Mol. Biol., 40, 573-580.
[Gao 2011] Gao, M.H.; Tang, T.; Lai, N.C.; Miyanohara, A.; Guo, T.; Tang, R.; Firth, A.L.; Yuan, J.X.; Hammond, H.K. Beneficial effects of adenylyl cyclase type 6 (AC6) expression persist using a catalytically inactive AC6 mutant (2011), Mol. Pharmacol., 79, 381-388.
[Balfanz 2012] Balfanz, S.; Ehling, P.; Wachten, S.; Jordan, N.; Erber, J.; Mujagic, S.; Baumann, A. Functional characterization of transmembrane adenylyl cyclases from the honeybee brain (2012), Insect Biochem. Mol. Biol., 42, 435-445.
[Nikolic 2013] Nikolic, I.; Mitrovic, M.; Zelen, I.; Zaric, M.; Kastratovic, T.; Stanojevic, M.; Nenadovic, M.; Stojanovic, T. Inhibitory role of monovalent ions on rat brain cortex adenylyl cyclase activity (2013), J. Enzyme Inhib. Med. Chem., 28, 1061-1066.